arginine--tRNA ligase
Rhea reaction RHEA:20301 (part 3 of 3)

Enzyme classification: EC 6.1.1.19, arginine--tRNA ligase
Equation: tRNA(Arg) + L-arginine + ATP = L-arginyl-tRNA(Arg) + AMP + diphosphate
Left side:
- tRNA(Arg): GENERIC:9658; reactive part AMP 3'-end residue (CHEBI:78442)
- L-arginine [L-argininium(1+)]: CHEBI:32682; formula C6H15N4O2, charge 1; SMILES NC(=[NH2+])NCCC[C@H]([NH3+])C(=O)[O-]
- ATP [ATP(4−)]: CHEBI:30616; formula C10H12N5O13P3, charge -4; SMILES Nc1ncnc2c1ncn2[C@@H]1O[C@H](COP(=O)([O-])OP(=O)([O-])OP(=O)([O-])[O-])[C@@H](O)[C@H]1O
Right side:
- L-arginyl-tRNA(Arg): GENERIC:9673; reactive part 3'-(L-arginyl)adenylyl group (CHEBI:78513)
- AMP [adenosine 5'-monophosphate(2−)]: CHEBI:456215; formula C10H12N5O7P, charge -2; SMILES Nc1ncnc2c1ncn2[C@@H]1O[C@H](COP(=O)([O-])[O-])[C@@H](O)[C@H]1O
- diphosphate [diphosphate(3−)]: CHEBI:33019; formula HO7P2, charge -3; SMILES O=P([O-])([O-])OP(=O)([O-])O
Reaction SMILES (left to right): *P(=O)([O-])OC[C@H]1O[C@@H](N2C=NC3=C(N)N=CN=C32)[C@H](O)[C@@H]1O.NC(=[NH2+])NCCC[C@H]([NH3+])C(=O)[O-].NC1=NC=NC2=C1N=CN2[C@@H]1O[C@H](COP(=O)([O-])OP(=O)([O-])OP(=O)([O-])[O-])[C@@H](O)[C@H]1O>>*P(=O)([O-])OC[C@H]1O[C@@H](N2C=NC3=C2N=CN=C3N)[C@H](O)[C@@H]1OC(=O)[C@@H]([NH3+])CCCNC(N)=[NH2+].NC1=NC=NC2=C1N=CN2[C@@H]1O[C@H](COP(=O)([O-])[O-])[C@@H](O)[C@H]1O.O=P([O-])([O-])OP(=O)([O-])O
Status: approved, chemically balanced.
Gene Ontology function: GO:0004814 arginine-tRNA ligase activity
Cross-references: EcoCyc ARGININE--TRNA-LIGASE-RXN; MetaCyc ARGININE--TRNA-LIGASE-RXN; KEGG R03646

- Prochlorococcus marinus (strain MIT 9303): argS, Arginine--tRNA ligase (A2CDB7; by sequence model)
- Prochlorococcus marinus (strain MIT 9312): argS, Arginine--tRNA ligase (Q31CZ4; by sequence model)
- Prochlorococcus marinus (strain MIT 9313): argS, Arginine--tRNA ligase (Q7V493; by sequence model)
- Prochlorococcus marinus (strain NATL1A): argS, Arginine--tRNA ligase (A2C016; by sequence model)
- Prochlorococcus marinus (strain NATL2A): argS, Arginine--tRNA ligase (Q46HI6; by sequence model)
- Prochlorococcus marinus (strain SARG / CCMP1375 / SS120): argS, Arginine--tRNA ligase (Q7VE03; by sequence model)
- Prochlorococcus marinus subsp. pastoris (strain CCMP1986 / NIES-2087 / MED4): argS, Arginine--tRNA ligase (Q7V396; by sequence model)
- Prosthecochloris aestuarii (strain DSM 271 / SK 413): argS, Arginine--tRNA ligase (B4S6D8; by sequence model)
- Proteus mirabilis (strain HI4320): argS, Arginine--tRNA ligase (B4ETN5; by sequence model)
- Protochlamydia amoebophila (strain UWE25): argS, Arginine--tRNA ligase (Q6MEP4; by sequence model)
- Pseudarthrobacter chlorophenolicus (strain ATCC 700700 / DSM 12829 / CIP 107037 / JCM 12360 / KCTC 9906 / NCIMB 13794 / A6) (Arthrobacter chlorophenolicus): argS, Arginine--tRNA ligase (B8HB09; by sequence model)
- Pseudoalteromonas atlantica (strain T6c / ATCC BAA-1087): argS, Arginine--tRNA ligase (Q15W53; by sequence model)
- Pseudoalteromonas translucida (strain TAC 125): argS, Arginine--tRNA ligase (Q3IHI4; by sequence model)
- Pseudomonas aeruginosa (strain ATCC 15692 / DSM 22644 / CIP 104116 / JCM 14847 / LMG 12228 / 1C / PRS 101 / PAO1): argS, Arginine--tRNA ligase (Q9HUC8; by sequence model)
- Pseudomonas aeruginosa (strain LESB58): argS, Arginine--tRNA ligase (B7V3E4; by sequence model)
- Pseudomonas aeruginosa (strain UCBPP-PA14): argS, Arginine--tRNA ligase (Q02EW6; by sequence model)
- Pseudomonas entomophila (strain DSM 28517 / CCUG 61470 / CECT 7985 / L48): argS, Arginine--tRNA ligase (Q1IGB8; by sequence model)
- Pseudomonas fluorescens (strain ATCC BAA-477 / NRRL B-23932 / Pf-5): argS, Arginine--tRNA ligase (Q4KJK0; by sequence model)
- Pseudomonas fluorescens (strain Pf0-1): argS, Arginine--tRNA ligase (Q3KJB3; by sequence model)
- Pseudomonas fluorescens (strain SBW25): argS, Arginine--tRNA ligase (C3KAH3; by sequence model)
- Pseudomonas paraeruginosa (strain DSM 24068 / PA7) (Pseudomonas aeruginosa (strain PA7)): argS, Arginine--tRNA ligase (A6VDH2; by sequence model)
- Pseudomonas putida (strain ATCC 47054 / DSM 6125 / CFBP 8728 / NCIMB 11950 / KT2440): argS, Arginine--tRNA ligase (Q88CU1; by sequence model)
- Pseudomonas putida (strain ATCC 700007 / DSM 6899 / JCM 31910 / BCRC 17059 / LMG 24140 / F1): argS, Arginine--tRNA ligase (A5WAC2; by sequence model)
- Pseudomonas putida (strain GB-1): argS, Arginine--tRNA ligase (B0KN43; by sequence model)
- Pseudomonas putida (strain W619): argS, Arginine--tRNA ligase (B1J2I3; by sequence model)
- Pseudomonas savastanoi pv. phaseolicola (strain 1448A / Race 6) (Pseudomonas syringae pv. phaseolicola (strain 1448A / Race 6)): argS, Arginine--tRNA ligase (Q48PI2; by sequence model)
- Pseudomonas syringae pv. syringae (strain B728a): argS, Arginine--tRNA ligase (Q4ZZF5; by sequence model)
- Pseudomonas syringae pv. tomato (strain ATCC BAA-871 / DC3000): argS, Arginine--tRNA ligase (Q87V03; by sequence model)
- Psychrobacter arcticus (strain DSM 17307 / VKM B-2377 / 273-4): argS, Arginine--tRNA ligase (Q4FQB4; by sequence model)
- Psychrobacter cryohalolentis (strain ATCC BAA-1226 / DSM 17306 / VKM B-2378 / K5): argS, Arginine--tRNA ligase (Q1Q8I7; by sequence model)
- Psychrobacter sp. (strain PRwf-1): argS, Arginine--tRNA ligase (A5WC58; by sequence model)
- Psychromonas ingrahamii (strain DSM 17664 / CCUG 51855 / 37): argS, Arginine--tRNA ligase (A1SQW6; by sequence model)
- Pyrobaculum aerophilum (strain ATCC 51768 / DSM 7523 / JCM 9630 / CIP 104966 / NBRC 100827 / IM2): argS, Arginine--tRNA ligase (Q8ZTA8; by sequence model)
- Pyrobaculum arsenaticum (strain DSM 13514 / JCM 11321 / PZ6): argS, Arginine--tRNA ligase (A4WLP0; by sequence model)
- Pyrobaculum islandicum (strain DSM 4184 / JCM 9189 / GEO3): argS, Arginine--tRNA ligase (A1RS32; by sequence model)
- Pyrococcus abyssi (strain GE5 / Orsay): argS, Arginine--tRNA ligase (Q9V0V2)
- Pyrococcus furiosus (strain ATCC 43587 / DSM 3638 / JCM 8422 / Vc1): argS, Arginine--tRNA ligase (Q8U149; by sequence model)
- Pyrococcus horikoshii (strain ATCC 700860 / DSM 12428 / JCM 9974 / NBRC 100139 / OT-3): argS, Arginine--tRNA ligase (O59147)
- Ralstonia nicotianae (strain ATCC BAA-1114 / GMI1000) (Ralstonia solanacearum): argS, Arginine--tRNA ligase (Q8Y2P8; by sequence model)
- Ralstonia pickettii (strain 12J): argS, Arginine--tRNA ligase (B2UDW0; by sequence model)
- Rattus norvegicus (Rat): Rars1, Arginine--tRNA ligase, cytoplasmic (P40329; by similarity)
- Renibacterium salmoninarum (strain ATCC 33209 / DSM 20767 / JCM 11484 / NBRC 15589 / NCIMB 2235): argS, Arginine--tRNA ligase (A9WNA7; by sequence model)
- Rhizobium etli (strain ATCC 51251 / DSM 11541 / JCM 21823 / NBRC 15573 / CFN 42): argS, Arginine--tRNA ligase (Q2K975; by sequence model)
- Rhizobium etli (strain CIAT 652): argS, Arginine--tRNA ligase (B3PXT5; by sequence model)
- Rhizobium leguminosarum bv. trifolii (strain WSM2304): argS, Arginine--tRNA ligase (B5ZMF2; by sequence model)
- Rhizobium meliloti (strain 1021) (Ensifer meliloti) (Sinorhizobium meliloti): argS, Arginine--tRNA ligase (Q92Q31; by sequence model)
- Rhizobium rhizogenes (strain K84 / ATCC BAA-868) (Agrobacterium radiobacter): argS, Arginine--tRNA ligase (B9JEG3; by sequence model)
- Rhodococcus erythropolis (strain PR4 / NBRC 100887): argS, Arginine--tRNA ligase (C1A1Z7; by sequence model)
- Rhodococcus jostii (strain RHA1): argS, Arginine--tRNA ligase (Q0SGN1; by sequence model)
- Rhodococcus opacus (strain B4): argS, Arginine--tRNA ligase (C1AW17; by sequence model)
- Rhodopirellula baltica (strain DSM 10527 / NCIMB 13988 / SH1): argS, Arginine--tRNA ligase (Q7URC7; by sequence model)
- Rhodopseudomonas palustris (strain ATCC BAA-98 / CGA009): argS, Arginine--tRNA ligase (Q6N5W6; by sequence model)
- Rhodopseudomonas palustris (strain BisB18): argS, Arginine--tRNA ligase (Q214X7; by sequence model)
- Rhodopseudomonas palustris (strain HaA2): argS, Arginine--tRNA ligase (Q2IWF8; by sequence model)
- Rhodospirillum rubrum (strain ATCC 11170 / ATH 1.1.1 / DSM 467 / LMG 4362 / NCIMB 8255 / S1): argS, Arginine--tRNA ligase (Q2RTG6; by sequence model)
- Rickettsia africae (strain ESF-5): argS, Arginine--tRNA ligase (C3PMA4; by sequence model)
- Rickettsia akari (strain Hartford): argS, Arginine--tRNA ligase (A8GM09; by sequence model)
- Rickettsia bellii (strain OSU 85-389): argS, Arginine--tRNA ligase (A8GUI1; by sequence model)
- Rickettsia bellii (strain RML369-C): argS, Arginine--tRNA ligase (Q1RGY1; by sequence model)
- Rickettsia canadensis (strain McKiel): argS, Arginine--tRNA ligase (A8EXD2; by sequence model)
- Rickettsia conorii (strain ATCC VR-613 / Malish 7): argS, Arginine--tRNA ligase (Q92JH2; by sequence model)
- Rickettsia felis (strain ATCC VR-1525 / URRWXCal2) (Rickettsia azadi): argS, Arginine--tRNA ligase (Q4UN98; by sequence model)
- Rickettsia peacockii (strain Rustic): argS, Arginine--tRNA ligase (C4K184; by sequence model)
- Rickettsia prowazekii (strain Madrid E): argS, Arginine--tRNA ligase (Q9ZE81)
- Rickettsia rickettsii (strain Iowa): argS, Arginine--tRNA ligase (B0BW17; by sequence model)
- Rickettsia rickettsii (strain Sheila Smith): argS, Arginine--tRNA ligase (A8GQM8; by sequence model)
- Rickettsia typhi (strain ATCC VR-144 / Wilmington): argS, Arginine--tRNA ligase (Q68XT9; by sequence model)
- Rippkaea orientalis (strain PCC 8801 / RF-1) (Cyanothece sp. (strain PCC 8801)): argS, Arginine--tRNA ligase (B7JVP5; by sequence model)
- Roseobacter denitrificans (strain ATCC 33942 / OCh 114) (Erythrobacter sp. (strain OCh 114)) (Roseobacter denitrificans): argS, Arginine--tRNA ligase (Q164C1; by sequence model)
- Ruegeria pomeroyi (strain ATCC 700808 / DSM 15171 / DSS-3) (Silicibacter pomeroyi): argS, Arginine--tRNA ligase (Q5LQI6; by sequence model)
- Ruegeria sp. (strain TM1040) (Silicibacter sp.): argS, Arginine--tRNA ligase (Q1GI80; by sequence model)
- Ruminiclostridium cellulolyticum (strain ATCC 35319 / DSM 5812 / JCM 6584 / H10) (Clostridium cellulolyticum): argS, Arginine--tRNA ligase (B8I592; by sequence model)
- Ruthia magnifica subsp. Calyptogena magnifica: argS, Arginine--tRNA ligase (A1AVC2; by sequence model)
- Saccharolobus solfataricus (strain ATCC 35092 / DSM 1617 / JCM 11322 / P2) (Sulfolobus solfataricus): argS, Arginine--tRNA ligase (Q97ZN1; by sequence model)
- Saccharomyces cerevisiae (strain ATCC 204508 / S288c) (Baker's yeast): MSR1, Arginine--tRNA ligase, mitochondrial (P38714); YDR341C, Arginine--tRNA ligase, cytoplasmic (Q05506)
- Saccharophagus degradans (strain 2-40 / ATCC 43961 / DSM 17024): argS, Arginine--tRNA ligase (Q21I40; by sequence model)
- Saccharopolyspora erythraea (strain ATCC 11635 / DSM 40517 / JCM 4748 / NBRC 13426 / NCIMB 8594 / NRRL 2338): argS, Arginine--tRNA ligase (A4FN47; by sequence model)
- Salinibacter ruber (strain DSM 13855 / M31): argS, Arginine--tRNA ligase (Q2S3W3; by sequence model)
- Salmonella agona (strain SL483): argS, Arginine--tRNA ligase (B5F3I0; by sequence model)
- Salmonella arizonae (strain ATCC BAA-731 / CDC346-86 / RSK2980): argS, Arginine--tRNA ligase (A9MNC4; by sequence model)
- Salmonella choleraesuis (strain SC-B67): argS, Arginine--tRNA ligase (Q57N89; by sequence model)
- Salmonella dublin (strain CT_02021853): argS, Arginine--tRNA ligase (B5FSM1; by sequence model)
- Salmonella enteritidis PT4 (strain P125109): argS, Arginine--tRNA ligase (B5R142; by sequence model)
- Salmonella gallinarum (strain 287/91 / NCTC 13346): argS, Arginine--tRNA ligase (B5R8C8; by sequence model)
- Salmonella heidelberg (strain SL476): argS, Arginine--tRNA ligase (B4T808; by sequence model)
- Salmonella newport (strain SL254): argS, Arginine--tRNA ligase (B4SVG0; by sequence model)
- Salmonella paratyphi A (strain AKU_12601): argS, Arginine--tRNA ligase (B5BH46; by sequence model)
- Salmonella paratyphi A (strain ATCC 9150 / SARB42): argS, Arginine--tRNA ligase (Q5PMZ2; by sequence model)
- Salmonella paratyphi B (strain ATCC BAA-1250 / SPB7): argS, Arginine--tRNA ligase (A9MUA9; by sequence model)
- Salmonella schwarzengrund (strain CVM19633): argS, Arginine--tRNA ligase (B4TYT3; by sequence model)
- Salmonella typhi: argS, Arginine--tRNA ligase (Q8Z5V7; by sequence model)
- Salmonella typhimurium (strain LT2 / SGSC1412 / ATCC 700720): argS, Arginine--tRNA ligase (P0CL51)
- Salmonella typhimurium (strain SL1344): argS, Arginine--tRNA ligase (E1WGF0)
- Schizosaccharomyces pombe (strain 972 / ATCC 24843) (Fission yeast): mrs1, Probable arginine--tRNA ligase, cytoplasmic (O74781)
- Serratia proteamaculans (strain 568): argS, Arginine--tRNA ligase (A8GFK2; by sequence model)
- Shewanella amazonensis (strain ATCC BAA-1098 / SB2B): argS, Arginine--tRNA ligase (A1S2P7; by sequence model)
- Shewanella baltica (strain OS155 / ATCC BAA-1091): argS, Arginine--tRNA ligase (A3D9A3; by sequence model)
- Shewanella baltica (strain OS185): argS, Arginine--tRNA ligase (A6WIK3; by sequence model)
- Shewanella baltica (strain OS195): argS, Arginine--tRNA ligase (A9KYS9; by sequence model)
- Shewanella baltica (strain OS223): argS, Arginine--tRNA ligase (B8E6G9; by sequence model)
- Shewanella denitrificans (strain OS217 / ATCC BAA-1090 / DSM 15013): argS, Arginine--tRNA ligase (Q12IU3; by sequence model)
- Shewanella frigidimarina (strain NCIMB 400): argS, Arginine--tRNA ligase (Q07WM5; by sequence model)
- Shewanella halifaxensis (strain HAW-EB4): argS, Arginine--tRNA ligase (B0TVV1; by sequence model)
- Shewanella loihica (strain ATCC BAA-1088 / PV-4): argS, Arginine--tRNA ligase (A3Q9V2; by sequence model)
- Shewanella oneidensis (strain ATCC 700550 / JCM 31522 / CIP 106686 / LMG 19005 / NCIMB 14063 / MR-1): argS, Arginine--tRNA ligase (Q8E9Y7; by sequence model)
- Shewanella pealeana (strain ATCC 700345 / ANG-SQ1): argS, Arginine--tRNA ligase (A8H953; by sequence model)
- Shewanella piezotolerans (strain WP3 / JCM 13877): argS, Arginine--tRNA ligase (B8CI29; by sequence model)
- Shewanella putrefaciens (strain CN-32 / ATCC BAA-453): argS, Arginine--tRNA ligase (A4Y2U9; by sequence model)
- Shewanella sediminis (strain HAW-EB3): argS, Arginine--tRNA ligase (A8FQM2; by sequence model)
- Shewanella sp. (strain ANA-3): argS, Arginine--tRNA ligase (A0L1H3; by sequence model)
- Shewanella sp. (strain MR-4): argS, Arginine--tRNA ligase (Q0HEF5; by sequence model)
- Shewanella sp. (strain MR-7): argS, Arginine--tRNA ligase (Q0HZJ6; by sequence model)
- Shewanella sp. (strain W3-18-1): argS, Arginine--tRNA ligase (A1RP36; by sequence model)
- Shewanella woodyi (strain ATCC 51908 / MS32): argS, Arginine--tRNA ligase (B1KK48; by sequence model)
- Shigella boydii serotype 18 (strain CDC 3083-94 / BS512): argS, Arginine--tRNA ligase (B2U4X7; by sequence model)
- Shigella boydii serotype 4 (strain Sb227): argS, Arginine--tRNA ligase (Q322J5; by sequence model)
- Shigella dysenteriae serotype 1 (strain Sd197): argS, Arginine--tRNA ligase (Q32H69; by sequence model)
- Shigella flexneri: argS, Arginine--tRNA ligase (Q83KQ3; by sequence model)
- Shigella flexneri serotype 5b (strain 8401): argS, Arginine--tRNA ligase (Q0T3Q1; by sequence model)
- Shigella sonnei (strain Ss046): argS, Arginine--tRNA ligase (Q3Z2Q4; by sequence model)
- Shouchella clausii (strain KSM-K16) (Alkalihalobacillus clausii): argS, Arginine--tRNA ligase (Q5WB34; by sequence model)
- Sinorhizobium medicae (strain WSM419) (Ensifer medicae): argS, Arginine--tRNA ligase (A6U8M9; by sequence model)
- Sodalis glossinidius (strain morsitans): argS, Arginine--tRNA ligase (Q2NTK2; by sequence model)
- Solidesulfovibrio magneticus (strain ATCC 700980 / DSM 13731 / RS-1) (Desulfovibrio magneticus): argS, Arginine--tRNA ligase (C4XSX9; by sequence model)
- Staphylococcus aureus (strain COL): argS, Arginine--tRNA ligase (Q5HI60; by sequence model)
- Staphylococcus aureus (strain JH1): argS, Arginine--tRNA ligase (A6TZ85; by sequence model)
- Staphylococcus aureus (strain JH9): argS, Arginine--tRNA ligase (A5IQG1; by sequence model)
- Staphylococcus aureus (strain MRSA252): argS, Arginine--tRNA ligase (Q6GJ61; by sequence model)
- Staphylococcus aureus (strain MSSA476): argS, Arginine--tRNA ligase (Q6GBM1; by sequence model)
- Staphylococcus aureus (strain MW2): argS, Arginine--tRNA ligase (Q8NXT8; by sequence model)
- Staphylococcus aureus (strain Mu3 / ATCC 700698): argS, Arginine--tRNA ligase (A7WZ56; by sequence model)
- Staphylococcus aureus (strain Mu50 / ATCC 700699): argS, Arginine--tRNA ligase (Q932F6; by sequence model)
- Staphylococcus aureus (strain N315): argS, Arginine--tRNA ligase (Q99W05; by sequence model)
- Staphylococcus aureus (strain NCTC 8325 / PS 47): argS, Arginine--tRNA ligase (Q2G0F8; by sequence model)
- Staphylococcus aureus (strain Newman): argS, Arginine--tRNA ligase (A6QER9; by sequence model)
- Staphylococcus aureus (strain USA300 / TCH1516): argS, Arginine--tRNA ligase (A8Z117; by sequence model)
- Staphylococcus aureus (strain USA300): argS, Arginine--tRNA ligase (Q2FJ29; by sequence model)
- Staphylococcus aureus (strain bovine RF122 / ET3-1): argS, Arginine--tRNA ligase (Q2YSW8; by sequence model)
- Staphylococcus carnosus (strain TM300): argS, Arginine--tRNA ligase (B9DKQ7; by sequence model)
- Staphylococcus epidermidis (strain ATCC 12228 / FDA PCI 1200): argS, Arginine--tRNA ligase (Q8CTN9; by sequence model)
- Staphylococcus epidermidis (strain ATCC 35984 / DSM 28319 / BCRC 17069 / CCUG 31568 / BM 3577 / RP62A): argS, Arginine--tRNA ligase (Q5HRD1; by sequence model)
- Staphylococcus haemolyticus (strain JCSC1435): argS, Arginine--tRNA ligase (Q4L425; by sequence model)
- Staphylococcus saprophyticus subsp. saprophyticus (strain ATCC 15305 / DSM 20229 / NCIMB 8711 / NCTC 7292 / S-41): argS, Arginine--tRNA ligase (Q49VF3; by sequence model)
- Stenotrophomonas maltophilia (strain K279a): argS, Arginine--tRNA ligase (B2FJW0; by sequence model)
- Stenotrophomonas maltophilia (strain R551-3): argS, Arginine--tRNA ligase (B4STE2; by sequence model)
- Streptococcus agalactiae serotype III (strain NEM316): argS, Arginine--tRNA ligase (Q8E2R1; by sequence model)
- Streptococcus agalactiae serotype Ia (strain ATCC 27591 / A909 / CDC SS700): argS, Arginine--tRNA ligase (Q3JYM1; by sequence model)
- Streptococcus agalactiae serotype V (strain ATCC BAA-611 / 2603 V/R): argS, Arginine--tRNA ligase (Q8DWV9; by sequence model)
- Streptococcus equi subsp. equi (strain 4047): argS, Arginine--tRNA ligase (C0MAS8; by sequence model)
- Streptococcus equi subsp. zooepidemicus (strain H70): argS, Arginine--tRNA ligase (C0MGC8; by sequence model)
- Streptococcus mutans serotype c (strain ATCC 700610 / UA159): argS, Arginine--tRNA ligase (Q8DRW2; by sequence model)
- Streptococcus pneumoniae (strain 70585): argS, Arginine--tRNA ligase (C1CAQ7; by sequence model)
- Streptococcus pneumoniae (strain ATCC 700669 / Spain 23F-1): argS, Arginine--tRNA ligase (B8ZPK2; by sequence model)
- Streptococcus pneumoniae (strain ATCC BAA-255 / R6): argS, Arginine--tRNA ligase (Q8DN69; by sequence model)
- Streptococcus pneumoniae (strain CGSP14): argS, Arginine--tRNA ligase (B2IMZ8; by sequence model)
- Streptococcus pneumoniae (strain Hungary19A-6): argS, Arginine--tRNA ligase (B1I9E7; by sequence model)
- Streptococcus pneumoniae (strain JJA): argS, Arginine--tRNA ligase (C1CH08; by sequence model)
- Streptococcus pneumoniae (strain P1031): argS, Arginine--tRNA ligase (C1CN25; by sequence model)
- Streptococcus pneumoniae (strain Taiwan19F-14): argS, Arginine--tRNA ligase (C1CTY4; by sequence model)
- Streptococcus pneumoniae serotype 19F (strain G54): argS, Arginine--tRNA ligase (B5E387; by sequence model)
- Streptococcus pneumoniae serotype 2 (strain D39 / NCTC 7466): argS, Arginine--tRNA ligase (Q04I94; by sequence model)
- Streptococcus pneumoniae serotype 4 (strain ATCC BAA-334 / TIGR4): argS, Arginine--tRNA ligase (Q54869)
- Streptococcus pyogenes serotype M1: argS, Arginine--tRNA ligase (Q99XL5; by sequence model)
- Streptococcus pyogenes serotype M12 (strain MGAS2096): argS, Arginine--tRNA ligase (Q1J9B9; by sequence model)
- Streptococcus pyogenes serotype M12 (strain MGAS9429): argS, Arginine--tRNA ligase (Q1JJG7; by sequence model)
- Streptococcus pyogenes serotype M18 (strain MGAS8232): argS, Arginine--tRNA ligase (Q8NZ22; by sequence model)
- Streptococcus pyogenes serotype M2 (strain MGAS10270): argS, Arginine--tRNA ligase (Q1JEG8; by sequence model)
- Streptococcus pyogenes serotype M28 (strain MGAS6180): argS, Arginine--tRNA ligase (Q48QT3; by sequence model)
- Streptococcus pyogenes serotype M3 (strain ATCC BAA-595 / MGAS315): argS, Arginine--tRNA ligase (P0DG26; by sequence model)
- Streptococcus pyogenes serotype M3 (strain SSI-1): argS, Arginine--tRNA ligase (P0DG27; by sequence model)
- Streptococcus pyogenes serotype M4 (strain MGAS10750): argS, Arginine--tRNA ligase (Q1J486; by sequence model)
- Streptococcus pyogenes serotype M49 (strain NZ131): argS, Arginine--tRNA ligase (B5XJ77; by sequence model)
- Streptococcus pyogenes serotype M5 (strain Manfredo): argS, Arginine--tRNA ligase (A2RGX5; by sequence model)
- Streptococcus pyogenes serotype M6 (strain ATCC BAA-946 / MGAS10394): argS, Arginine--tRNA ligase (Q5X9F1; by sequence model)
- Streptococcus suis (strain 05ZYH33): argS, Arginine--tRNA ligase (A4VYA3; by sequence model)
- Streptococcus suis (strain 98HAH33): argS, Arginine--tRNA ligase (A4W4J9; by sequence model)
- Streptococcus thermophilus (strain ATCC BAA-250 / LMG 18311): argS, Arginine--tRNA ligase (Q5M6I4; by sequence model)
- Streptococcus thermophilus (strain ATCC BAA-491 / LMD-9): argS, Arginine--tRNA ligase (Q03MY7; by sequence model)
- Streptococcus thermophilus (strain CNRZ 1066): argS, Arginine--tRNA ligase (Q5M1Z3; by sequence model)
- Streptococcus uberis (strain ATCC BAA-854 / 0140J): argS, Arginine--tRNA ligase (B9DW76; by sequence model)
- Streptomyces avermitilis (strain ATCC 31267 / DSM 46492 / JCM 5070 / NBRC 14893 / NCIMB 12804 / NRRL 8165 / MA-4680): argS, Arginine--tRNA ligase (Q82E68; by sequence model)
- Streptomyces coelicolor (strain ATCC BAA-471 / A3(2) / M145): argS, Arginine--tRNA ligase (Q9WX29)
- Streptomyces griseus subsp. griseus (strain JCM 4626 / CBS 651.72 / NBRC 13350 / KCC S-0626 / ISP 5235): argS, Arginine--tRNA ligase (B1VTB7; by sequence model)
- Stutzerimonas stutzeri (strain A1501) (Pseudomonas stutzeri): argS, Arginine--tRNA ligase (A4VH02; by sequence model)
- Sulfolobus acidocaldarius (strain ATCC 33909 / DSM 639 / JCM 8929 / NBRC 15157 / NCIMB 11770): argS, Arginine--tRNA ligase (Q4J904; by sequence model)
- Sulfurimonas denitrificans (strain ATCC 33889 / DSM 1251) (Thiomicrospira denitrificans (strain ATCC 33889 / DSM 1251)): argS, Arginine--tRNA ligase (Q30PL3; by sequence model)
- Sulfurisphaera tokodaii (strain DSM 16993 / JCM 10545 / NBRC 100140 / 7) (Sulfolobus tokodaii): argS, Arginine--tRNA ligase (Q971X1; by sequence model)
- Symbiobacterium thermophilum (strain DSM 24528 / JCM 14929 / IAM 14863 / T): argS, Arginine--tRNA ligase (Q67TI9; by sequence model)
- Synechococcus elongatus (strain ATCC 33912 / PCC 7942 / FACHB-805) (Anacystis nidulans R2): argS, Arginine--tRNA ligase (Q8KPU9; by sequence model)
- Synechococcus sp. (strain ATCC 27144 / PCC 6301 / SAUG 1402/1) (Anacystis nidulans): argS, Arginine--tRNA ligase (Q5N643; by sequence model)
- Synechococcus sp. (strain CC9311): argS, Arginine--tRNA ligase (Q0I6R7; by sequence model)
- Synechococcus sp. (strain CC9605): argS, Arginine--tRNA ligase (Q3AGU9; by sequence model)
- Synechococcus sp. (strain CC9902): argS, Arginine--tRNA ligase (Q3AVY5; by sequence model)
- Synechococcus sp. (strain JA-2-3B'a(2-13)) (Cyanobacteria bacterium Yellowstone B-Prime): argS, Arginine--tRNA ligase (Q2JK96; by sequence model)
- Synechococcus sp. (strain JA-3-3Ab) (Cyanobacteria bacterium Yellowstone A-Prime): argS, Arginine--tRNA ligase (Q2JRC3; by sequence model)
- Synechococcus sp. (strain RCC307): argS, Arginine--tRNA ligase (A5GW85; by sequence model)
- Synechococcus sp. (strain WH7803): argS, Arginine--tRNA ligase (A5GP97; by sequence model)
- Synechocystis sp. (strain ATCC 27184 / PCC 6803 / Kazusa): argS, Arginine--tRNA ligase (Q55486)
- Syntrophomonas wolfei subsp. wolfei (strain DSM 2245B / Goettingen): argS, Arginine--tRNA ligase (Q0AU94; by sequence model)
- Syntrophotalea carbinolica (strain DSM 2380 / NBRC 103641 / GraBd1) (Pelobacter carbinolicus): argS, Arginine--tRNA ligase (Q3A6K6; by sequence model)
- Syntrophus aciditrophicus (strain SB): argS, Arginine--tRNA ligase (Q2LVV5; by sequence model)
- Teredinibacter turnerae (strain ATCC 39867 / T7901): argS, Arginine--tRNA ligase (C5BNG6; by sequence model)
- Thermobifida fusca (strain YX): argS, Arginine--tRNA ligase (Q47TB0; by sequence model)
- Thermococcus kodakarensis (strain ATCC BAA-918 / JCM 12380 / KOD1) (Pyrococcus kodakaraensis (strain KOD1)): argS, Arginine--tRNA ligase (Q5JGH7; by sequence model)
- Thermococcus sibiricus (strain DSM 12597 / MM 739): argS, Arginine--tRNA ligase (C5ZZZ3; by sequence model)
- Thermoplasma acidophilum (strain ATCC 25905 / DSM 1728 / JCM 9062 / NBRC 15155 / AMRC-C165): argS, Arginine--tRNA ligase (Q9HLE7; by sequence model)
- Thermosynechococcus vestitus (strain NIES-2133 / IAM M-273 / BP-1): argS, Arginine--tRNA ligase (Q8DKN4; by sequence model)
- Thermotoga maritima (strain ATCC 43589 / DSM 3109 / JCM 10099 / NBRC 100826 / MSB8): argS, Arginine--tRNA ligase (Q9X0H8)
- Thermotoga petrophila (strain ATCC BAA-488 / DSM 13995 / JCM 10881 / RKU-1): argS, Arginine--tRNA ligase (A5IN82; by sequence model)
- Thermotoga sp. (strain RQ2): argS, Arginine--tRNA ligase (B1L826; by sequence model)
- Thermus thermophilus (strain ATCC 27634 / DSM 579 / HB8): argS, Arginine--tRNA ligase (Q5SM45; by sequence model)
- Thermus thermophilus (strain ATCC BAA-163 / DSM 7039 / HB27): argS, Arginine--tRNA ligase (Q72GE2; by sequence model)
- Thioalkalivibrio sulfidiphilus (strain HL-EbGR7): argS, Arginine--tRNA ligase (B8GU79; by sequence model)
- Thiobacillus denitrificans (strain ATCC 25259 / T1): argS, Arginine--tRNA ligase (Q3SF80; by sequence model)
- Treponema denticola (strain ATCC 35405 / DSM 14222 / CIP 103919 / JCM 8153 / KCTC 15104): argS, Arginine--tRNA ligase (Q73P28; by sequence model)
- Treponema pallidum (strain DSM 117211 / Nichols): argS, Arginine--tRNA ligase (O83803)
- Treponema pallidum subsp. pallidum (strain SS14): argS, Arginine--tRNA ligase (B2S469; by sequence model)
- Trichodesmium erythraeum (strain IMS101): argS, Arginine--tRNA ligase (Q10XL4; by sequence model)
- Trichormus variabilis (strain ATCC 29413 / PCC 7937) (Anabaena variabilis): argS, Arginine--tRNA ligase (Q3M769; by sequence model)
- Tropheryma whipplei (strain TW08/27) (Whipple's bacillus): argS, Arginine--tRNA ligase (Q83HT0; by sequence model)
- Tropheryma whipplei (strain Twist) (Whipple's bacillus): argS, Arginine--tRNA ligase (Q83GE9; by sequence model)
- Ureaplasma parvum serovar 3 (strain ATCC 27815 / 27 / NCTC 11736): argS, Arginine--tRNA ligase (B1AIR8; by sequence model)
- Ureaplasma parvum serovar 3 (strain ATCC 700970): argS, Arginine--tRNA ligase (Q9PQL3; by sequence model)
- Vesicomyosocius okutanii subsp. Calyptogena okutanii (strain HA): argS, Arginine--tRNA ligase (A5CXW2; by sequence model)
- Vibrio atlanticus (strain LGP32) (Vibrio splendidus (strain Mel32)): argS, Arginine--tRNA ligase (B7VI24; by sequence model)
- Vibrio campbellii (strain ATCC BAA-1116): argS, Arginine--tRNA ligase (A7MT26; by sequence model)
- Vibrio cholerae serotype O1 (strain ATCC 39315 / El Tor Inaba N16961): argS, Arginine--tRNA ligase (Q9KQC6; by sequence model)
- Vibrio parahaemolyticus serotype O3:K6 (strain RIMD 2210633): argS, Arginine--tRNA ligase (Q87RD6; by sequence model)
- Vibrio vulnificus (strain CMCP6): argS, Arginine--tRNA ligase (Q8DFR1; by sequence model)
- Vibrio vulnificus (strain YJ016): argS, Arginine--tRNA ligase (Q7MMM3; by sequence model)
- Wigglesworthia glossinidia brevipalpis: argS, Arginine--tRNA ligase (Q8D372; by sequence model)
- Wolbachia pipientis subsp. Culex pipiens (strain wPip): argS, Arginine--tRNA ligase (B3CNF3; by sequence model)
- Wolbachia pipientis wMel: argS, Arginine--tRNA ligase (Q73HY6; by sequence model)
- Wolbachia sp. subsp. Brugia malayi (strain TRS): argS, Arginine--tRNA ligase (Q5GT78; by sequence model)
- Wolinella succinogenes (strain ATCC 29543 / DSM 1740 / CCUG 13145 / JCM 31913 / LMG 7466 / NCTC 11488 / FDC 602W) (Vibrio succinogenes): argS, Arginine--tRNA ligase (Q7MAK6; by sequence model)
- Xanthobacter versatilis: argS, Arginine--tRNA ligase (A7IN73; by sequence model)
- Xanthomonas campestris pv. campestris (strain 8004): argS, Arginine--tRNA ligase (Q4UPN9; by sequence model)
- Xanthomonas campestris pv. campestris (strain ATCC 33913 / DSM 3586 / NCPPB 528 / LMG 568 / P 25): argS, Arginine--tRNA ligase (Q8P455; by sequence model)
- Xanthomonas campestris pv. campestris (strain B100): argS, Arginine--tRNA ligase (B0RXM6; by sequence model)
- Xanthomonas citri pv. citri (strain 306): argS, Arginine--tRNA ligase (Q8PFR2; by sequence model)
- Xanthomonas euvesicatoria pv. vesicatoria (strain 85-10) (Xanthomonas campestris pv. vesicatoria): argS, Arginine--tRNA ligase (Q3BNA3; by sequence model)
- Xanthomonas oryzae pv. oryzae (strain KACC10331 / KXO85): argS, Arginine--tRNA ligase (Q5H5M2; by sequence model)
- Xanthomonas oryzae pv. oryzae (strain MAFF 311018): argS, Arginine--tRNA ligase (Q2P8B1; by sequence model)
- Xanthomonas oryzae pv. oryzae (strain PXO99A): argS, Arginine--tRNA ligase (B2SS22; by sequence model)
- Xenopus laevis (African clawed frog): rars2, Probable arginine--tRNA ligase, mitochondrial (Q6GQJ7; by similarity)
- Xenopus tropicalis (Western clawed frog) (Silurana tropicalis): rars1, Arginine--tRNA ligase, cytoplasmic (Q6P1S4; by similarity)
- Xylella fastidiosa (strain 9a5c): argS, Arginine--tRNA ligase (Q9PGZ9)
- Xylella fastidiosa (strain M12): argS, Arginine--tRNA ligase (B0U1H9; by sequence model)
- Xylella fastidiosa (strain M23): argS, Arginine--tRNA ligase (B2I6M4; by sequence model)
- Xylella fastidiosa (strain Temecula1 / ATCC 700964): argS, Arginine--tRNA ligase (Q87F22; by sequence model)
- Yersinia enterocolitica serotype O:8 / biotype 1B (strain NCTC 13174 / 8081): argS, Arginine--tRNA ligase (A1JRM9; by sequence model)
- Yersinia pestis: argS, Arginine--tRNA ligase (Q8ZEV7; by sequence model)
- Yersinia pestis (strain Pestoides F): argS, Arginine--tRNA ligase (A4TJL3; by sequence model)
- Yersinia pestis bv. Antiqua (strain Angola): argS, Arginine--tRNA ligase (A9QYY6; by sequence model)
- Yersinia pestis bv. Antiqua (strain Antiqua): argS, Arginine--tRNA ligase (Q1C827; by sequence model)
- Yersinia pestis bv. Antiqua (strain Nepal516): argS, Arginine--tRNA ligase (Q1CJH7; by sequence model)
- Yersinia pseudotuberculosis serotype I (strain IP32953): argS, Arginine--tRNA ligase (Q66AV1; by sequence model)
- Yersinia pseudotuberculosis serotype IB (strain PB1/+): argS, Arginine--tRNA ligase (B2K312; by sequence model)
- Yersinia pseudotuberculosis serotype O:1b (strain IP 31758): argS, Arginine--tRNA ligase (A7FID8; by sequence model)
- Yersinia pseudotuberculosis serotype O:3 (strain YPIII): argS, Arginine--tRNA ligase (B1JLM2; by sequence model)

Literature: PMID:25288775, PMID:14165914, PMID:2325365, PMID:16055448, PMID:12060739, PMID:12325364, PMID:10966471
